Pathway: phosphatidylethanolamine biosynthesis
Organism: Anaeromyxobacter sp. (strain K)

Class: Phospholipid metabolism

Sub-pathway: phosphatidylethanolamine from CDP-diacylglycerol
Step 2 of 2: Phosphatidylserine decarboxylase proenzyme, gene psd (AnaeK_2358), UniProt B4UEL4, EC 4.1.1.65
  a 1,2-diacyl-sn-glycero-3-phospho-L-serine + H(+) = a 1,2-diacyl-sn-glycero-3-phosphoethanolamine + CO2 [RHEA:20828]
  Cofactors: pyruvate
  Location: Cell membrane; Peripheral membrane protein
  Evidence for the pathway: by sequence model
